MRPL1 (mitochondrial ribosomal protein L1)
Signalling relations curated in SPIKE. Organism: Homo sapiens.

Upstream: MYC activates (+) MRPL1 by transcription regulation. MYC putative target genes [Zeller 2006, PMID 17093053]